IDI2
Organism: Homo sapiens
Identifier: Q9BXS1
Protein name: Isopentenyl-diphosphate delta-isomerase 2

Regulation collected from pathway and interaction resources:
1. FOXP3 (Forkhead box protein P3) regulates transcription of IDI2 [HTRIdb; PMID 20554955]
2. Binding partners, no direction known: LDB1 [HINT, HuRI, IntAct; PMID 33961781, 32296183]

Intercellular roles and location: intracellular, receptor